Caption: Scheme illustrating the links between sugar metabolism/signaling and glycosylation and the trade-off between growth and stress responses. The figure illustrates the effect of sugar metabolism and signaling during unstressed conditions and stressed conditions in terms of sugar availability. Under non-stressed conditions, photosynthesis provides sugars to be used in metabolism and directly in glycosylation reactions. Sugar availability stimulates Target of Rapamycin (TOR), promoting growth and development and inhibiting stress responses. Sugar availability can also directly influence glycosylation by serving as the substrates, for instance through O-GlcNAc transferases (OGTs). Invertases (INVs) are key components, specifically in sink tissue, to convert sucrose to metabolizable hexoses. Under these conditions, Snf1-related protein kinase 1 (SnRK1) is inhibited by trehalose-6-phosphate (T6P). When exposed to severe stresses, photosynthesis is hampered, resulting in sugar deprivation, reflected through T6P levels (mirror sucrose levels). Low T6P results in an active SnRK1, inhibiting growth and possibly also glycosylation by regulating OGTs as is the case in animals. Active SnRK1 also promotes stress responses. It is important to note that mild abiotic stresses result in temporal leaf sweetening which can also potentially stimulate SnRK1 and/or stress responses. During sugar deprivation, TOR is typically inactive. Apart from sugar signaling pathways, limited sugar availability can also directly hamper glycosylation due to limited substrate availability and low energy levels. It is unclear whether a sugar sensor exists that translates sugar availability to glycosylation reactions in plants; however, candidates include OGTs themselves or SnRK1, since this appears to be the case in animals. In animals, AMP-activate protein kinase (AMPK), the homolog of SnRK1, and OGTs co-regulate one another to alter their activities and localization. It is important to note that glycosylation will never be completely inhibited even under severe stresses, as a low level of glycosylation is also important during these conditions. Arrows with arrow heads indicate stimulatory effects whereas arrows with blunt ends indicate inhibitory effects. Solid lines are known effects and dashed lines predicted effects. Grey arrows indicate an inactive pathway under a specific condition. This figure was created with BioRender.com.
Paper: Sweet Modifications Modulate Plant Development. Tibo De Coninck, et al. Biomolecules. 2021 May;11(5):756. PMC8158104, F6
Pathway figure: Sweet Modifications Modulate Plant Development
